Curated chemical-gene interactions, Comparative Toxicogenomics Database (part 43 of 50)
Organism: Mus musculus

- Chlorogenic Acid inhibits the reaction [the compound results in increased nitric oxide biosynthetic process], in RAW 264.7 Cells, Macrophages (PMID 31306686)
- cirsimarin inhibits the reaction [the compound results in increased nitric oxide biosynthetic process], in RAW 264.7 Cells (PMID 30053449)
- cirsimarin inhibits the reaction [the compound results in increased nitric oxide biosynthetic process], in Bone Marrow, Macrophages, Cells, Cultured (PMID 30053449)
- Copper analog inhibits the reaction [the compound results in increased nitric oxide biosynthetic process], in Macrophages, Cell Line (PMID 23882024)
- Copper inhibits the reaction [the compound results in increased nitric oxide biosynthetic process], in Macrophages, Cell Line (PMID 23882024)
- cordycepin inhibits the reaction [[the compound results in increased nitric oxide biosynthetic process] which results in increased abundance of and results in increased secretion of Nitric Oxide], in RAW 264.7 Cells (PMID 25342887)
- cupric oxide analog inhibits the reaction [the compound results in increased nitric oxide biosynthetic process], in Macrophages, Cell Line (PMID 23882024)
- cyanidin affects the reaction [the compound results in increased nitric oxide biosynthetic process], in Brain, Microglia, Cell Line, Transformed (PMID 26505893)
- [dehydrodiisoeugenol inhibits the reaction [the compound results in increased expression of NOS2 mRNA]] which results in decreased nitric oxide biosynthetic process, in Macrophages, Cell Line, Transformed, Cell Line, Tumor (PMID 23994084)
- dehydrodiisoeugenol inhibits the reaction [the compound results in increased nitric oxide biosynthetic process], in Macrophages, Cell Line, Transformed, Cell Line, Tumor (PMID 23994084)
- Dexamethasone inhibits the reaction [the compound results in increased nitric oxide biosynthetic process], in Serum (PMID 26271896)
- Dexamethasone inhibits the reaction [the compound results in increased nitric oxide biosynthetic process], in RAW 264.7 Cells (PMID 22185406)
- Dexamethasone inhibits the reaction [the compound results in increased nitric oxide biosynthetic process], in Peritoneum, Macrophages (PMID 22185406)
- diallyl trisulfide inhibits the reaction [the compound results in increased nitric oxide biosynthetic process], in Macrophages, Cell Line (PMID 25500681)
- dimemorfan inhibits the reaction [the compound results in increased nitric oxide biosynthetic process], in Microglia, Cell Line (PMID 18500357)
- [Drugs, Chinese Herbal co-treated with niuhuang] inhibits the reaction [the compound results in increased nitric oxide biosynthetic process], in Macrophages, Cell Line, Tumor (PMID 23256447)
- Enzyme Inhibitors inhibits the reaction [the compound results in increased nitric oxide biosynthetic process], in Macrophages, Cell Line, Transformed, Cell Line, Tumor (PMID 23994084)
- [ethyl 6-(N-(2-chloro-4-fluorophenyl)sulfamoyl)cyclohex-1-ene-1-carboxylate co-treated with cordycepin] inhibits the reaction [[the compound results in increased nitric oxide biosynthetic process] which results in increased abundance of and results in increased secretion of Nitric Oxide], in RAW 264.7 Cells (PMID 25342887)
- ethyl 6-(N-(2-chloro-4-fluorophenyl)sulfamoyl)cyclohex-1-ene-1-carboxylate inhibits the reaction [the compound results in increased nitric oxide biosynthetic process], in Macrophages, Cell Line (PMID 25500681)
- ethyl 6-(N-(2-chloro-4-fluorophenyl)sulfamoyl)cyclohex-1-ene-1-carboxylate promotes the reaction [diallyl trisulfide inhibits the reaction [the compound results in increased nitric oxide biosynthetic process]], in Macrophages, Cell Line (PMID 25500681)
- fraxinellone inhibits the reaction [the compound results in increased nitric oxide biosynthetic process], in Peritoneum, Macrophages (PMID 25448682)
- Gallic Acid inhibits the reaction [the compound results in increased nitric oxide biosynthetic process], in RAW 264.7 Cells, Macrophages (PMID 31306686)
- ganoderiol F inhibits the reaction [the compound results in increased nitric oxide biosynthetic process], in Macrophages, Cell Line, Tumor (PMID 25239868)
- [IFNG protein co-treated with the compound] results in increased nitric oxide biosynthetic process, in RAW 264.7 Cells (PMID 28454271)
- Indomethacin inhibits the reaction [the compound results in increased nitric oxide biosynthetic process], in Macrophages, Cell Line, Transformed, Cell Line, Tumor (PMID 23994084)
- [[Industrial Waste results in increased abundance of Water Pollutants] which co-treated with naphthenic acid] promotes the reaction [[the compound co-treated with IFNG] results in increased nitric oxide biosynthetic process], in Bone Marrow, Macrophages (PMID 21940034)
- kaempferol 7-O-glucoside inhibits the reaction [the compound results in increased nitric oxide biosynthetic process], in Bone Marrow, Macrophages, Cells, Cultured (PMID 29470957)
- kaempferol 7-O-glucoside inhibits the reaction [the compound results in increased nitric oxide biosynthetic process], in RAW 264.7 Cells (PMID 29470957)
- kaempferol inhibits the reaction [the compound results in increased nitric oxide biosynthetic process], in Macrophages, Cell Line, Tumor (PMID 23256447)
- kaempferol inhibits the reaction [the compound results in increased nitric oxide biosynthetic process], in RAW 264.7 Cells, Macrophages (PMID 31306686)
- licarin B inhibits the reaction [the compound results in increased nitric oxide biosynthetic process], in Macrophages, Cell Line, Transformed, Cell Line, Tumor (PMID 23994084)
- [the compound co-treated with IFNG] results in increased nitric oxide biosynthetic process, in Bone Marrow, Macrophages (PMID 21940034)
- the compound results in increased nitric oxide biosynthetic process, in Macrophages, Cell Line, Transformed, Cell Line, Tumor (PMID 23994084)
- the compound results in increased nitric oxide biosynthetic process, in Microglia, Cell Line (PMID 18500357, 24476502, 25066769)
- the compound results in increased nitric oxide biosynthetic process, in Monocytes, Cell Line, Tumor (PMID 23027684)
- the compound results in increased nitric oxide biosynthetic process, in Macrophages, Cell Line, Tumor (PMID 16137700, 23256447, 25239868)
- the compound results in increased nitric oxide biosynthetic process, in Bone Marrow, Dendritic Cells, Cells, Cultured (PMID 25019244)
- the compound results in increased nitric oxide biosynthetic process, in Macrophages, Cell Line (PMID 11031323, 23882024, 25500681)
- the compound results in increased nitric oxide biosynthetic process, in Peritoneum, Macrophages (PMID 22185406, 25448682)
- the compound results in increased nitric oxide biosynthetic process (PMID 16137700)
- the compound results in increased nitric oxide biosynthetic process, in Macrophages, Cell Line, Transformed (PMID 25843059)
- the compound results in increased nitric oxide biosynthetic process, in Serum (PMID 26271896, 31442584)
- the compound results in increased nitric oxide biosynthetic process, in Brain, Cell Line, Transformed (PMID 26620692)
- the compound results in increased nitric oxide biosynthetic process, in Lung (PMID 11818323, 23921197)
- the compound results in increased nitric oxide biosynthetic process, in RAW 264.7 Cells (PMID 15630180, 22185406, 23735482)
- the compound results in increased nitric oxide biosynthetic process, in Brain, Microglia, Cell Line, Transformed (PMID 26505893)
- the compound results in increased nitric oxide biosynthetic process, in Bone Marrow, Macrophages, Cells, Cultured (PMID 28168795, 29470957, 30053449)
- the compound results in increased nitric oxide biosynthetic process, in RAW 264.7 Cells, Macrophages (PMID 31306686)
- [the compound results in increased nitric oxide biosynthetic process] which results in increased abundance of and results in increased secretion of Nitric Oxide, in RAW 264.7 Cells (PMID 25342887)
- [the compound results in increased nitric oxide biosynthetic process] which results in increased abundance of Nitric Oxide, in Cell Line, Tumor (PMID 12003002)
- Lovastatin inhibits the reaction [the compound results in increased nitric oxide biosynthetic process], in RAW 264.7 Cells (PMID 22185406)
- lucidenic acid N analog inhibits the reaction [the compound results in increased nitric oxide biosynthetic process], in Macrophages, Cell Line, Tumor (PMID 25239868)
- lucidenic acid P analog inhibits the reaction [the compound results in increased nitric oxide biosynthetic process], in Macrophages, Cell Line, Tumor (PMID 25239868)
- lucidenic acid Q analog inhibits the reaction [the compound results in increased nitric oxide biosynthetic process], in Macrophages, Cell Line, Tumor (PMID 25239868)
- maytenonic acid inhibits the reaction [the compound results in increased nitric oxide biosynthetic process], in RAW 264.7 Cells (PMID 27751938)
- naringin inhibits the reaction [the compound results in increased nitric oxide biosynthetic process] (PMID 16137700)
- naringin inhibits the reaction [the compound results in increased nitric oxide biosynthetic process], in Macrophages, Cell Line, Tumor (PMID 16137700)
- nonylphenol inhibits the reaction [the compound results in increased nitric oxide biosynthetic process], in Bone Marrow, Macrophages, Cells, Cultured (PMID 28168795)
- N-(oxo-5,6-dihydrophenanthridin-2-yl)-N,N-dimethylacetamide hydrochloride inhibits the reaction [the compound results in increased nitric oxide biosynthetic process], in Lung (PMID 11818323)
- N-(oxo-5,6-dihydrophenanthridin-2-yl)-N,N-dimethylacetamide hydrochloride inhibits the reaction [the compound results in increased nitric oxide biosynthetic process], in Microglia, Cell Line (PMID 24476502)
- Ozone inhibits the reaction [[[Industrial Waste results in increased abundance of Water Pollutants] which co-treated with naphthenic acid] promotes the reaction [[the compound co-treated with IFNG] results in increased nitric oxide biosynthetic process]], in Bone Marrow, Macrophages (PMID 21940034)
- PARP1 protein affects the reaction [the compound results in increased nitric oxide biosynthetic process], in Lung (PMID 11818323)
- [Plant Extracts inhibits the reaction [the compound results in increased expression of NOS2 mRNA]] which results in decreased nitric oxide biosynthetic process, in Macrophages, Cell Line, Transformed, Cell Line, Tumor (PMID 23994084)
- Plant Extracts inhibits the reaction [the compound results in increased nitric oxide biosynthetic process], in Macrophages, Cell Line, Transformed, Cell Line, Tumor (PMID 23994084)
- Plant Extracts inhibits the reaction [the compound results in increased nitric oxide biosynthetic process], in Microglia, Cell Line (PMID 25066769)
- Plant Extracts inhibits the reaction [the compound results in increased nitric oxide biosynthetic process], in RAW 264.7 Cells (PMID 28572933)
- Plant Extracts inhibits the reaction [the compound results in increased nitric oxide biosynthetic process], in RAW 264.7 Cells, Macrophages (PMID 31306686)
- Polymyxin B inhibits the reaction [the compound results in increased nitric oxide biosynthetic process], in Bone Marrow, Dendritic Cells, Cells, Cultured (PMID 25019244)
- Quercetin inhibits the reaction [the compound results in increased nitric oxide biosynthetic process], in RAW 264.7 Cells (PMID 15630180, 22185406, 23735482)
- Quercetin inhibits the reaction [the compound results in increased nitric oxide biosynthetic process], in Peritoneum, Macrophages (PMID 22185406)
- Quercetin inhibits the reaction [the compound results in increased nitric oxide biosynthetic process], in Brain, Microglia, Cell Line, Transformed (PMID 26505893)
- Resveratrol inhibits the reaction [the compound results in increased nitric oxide biosynthetic process], in Lung (PMID 23921197)
- Riboflavin inhibits the reaction [the compound results in increased nitric oxide biosynthetic process], in RAW 264.7 Cells (PMID 22185406)
- sesamol inhibits the reaction [the compound results in increased nitric oxide biosynthetic process], in RAW 264.7 Cells (PMID 30261164)
- sodium pentaborate analog inhibits the reaction [the compound results in increased nitric oxide biosynthetic process], in RAW 264.7 Cells (PMID 27206737)
- tin protoporphyrin IX inhibits the reaction [aureusidin inhibits the reaction [the compound results in increased nitric oxide biosynthetic process]], in RAW 264.7 Cells (PMID 31790703)
- tin protoporphyrin IX inhibits the reaction [ganoderiol F inhibits the reaction [the compound results in increased nitric oxide biosynthetic process]], in Macrophages, Cell Line, Tumor (PMID 25239868)
- tin protoporphyrin IX inhibits the reaction [lucidenic acid N analog inhibits the reaction [the compound results in increased nitric oxide biosynthetic process]], in Macrophages, Cell Line, Tumor (PMID 25239868)
- tin protoporphyrin IX inhibits the reaction [lucidenic acid P analog inhibits the reaction [the compound results in increased nitric oxide biosynthetic process]], in Macrophages, Cell Line, Tumor (PMID 25239868)
- tin protoporphyrin IX inhibits the reaction [lucidenic acid Q analog inhibits the reaction [the compound results in increased nitric oxide biosynthetic process]], in Macrophages, Cell Line, Tumor (PMID 25239868)
- tin protoporphyrin IX inhibits the reaction [Quercetin inhibits the reaction [the compound results in increased nitric oxide biosynthetic process]], in RAW 264.7 Cells (PMID 24040572)
- tin protoporphyrin IX inhibits the reaction [Quercetin inhibits the reaction [the compound results in increased nitric oxide biosynthetic process]], in Brain, Microglia, Cell Line, Transformed (PMID 26505893)
- tin protoporphyrin IX inhibits the reaction [Triterpenes analog inhibits the reaction [the compound results in increased nitric oxide biosynthetic process]], in Macrophages, Cell Line, Tumor (PMID 25239868)
- tin protoporphyrin IX promotes the reaction [the compound results in increased nitric oxide biosynthetic process], in Brain, Microglia, Cell Line, Transformed (PMID 26505893)
- tocotrienol, delta inhibits the reaction [the compound results in increased nitric oxide biosynthetic process], in RAW 264.7 Cells (PMID 22185406)
- tocotrienol, delta inhibits the reaction [the compound results in increased nitric oxide biosynthetic process], in Peritoneum, Macrophages (PMID 22185406)
- trienomycin G inhibits the reaction [[the compound results in increased nitric oxide biosynthetic process] which results in increased abundance of Nitric Oxide], in Cell Line, Tumor (PMID 12003002)
- Triterpenes analog inhibits the reaction [the compound results in increased nitric oxide biosynthetic process], in Macrophages, Cell Line, Tumor (PMID 25239868)
- Uric Acid inhibits the reaction [[IFNG protein co-treated with the compound] results in increased nitric oxide biosynthetic process], in RAW 264.7 Cells (PMID 28454271)
- zinc protoporphyrin inhibits the reaction [sesamol inhibits the reaction [the compound results in increased nitric oxide biosynthetic process]], in RAW 264.7 Cells (PMID 30261164)
- andrographolide inhibits the reaction [[the compound affects nitric oxide metabolic process] which results in increased abundance of Nitric Oxide], in Microglia, Cell Line (PMID 39032793)
- Apigenin inhibits the reaction [[the compound affects nitric oxide metabolic process] which results in increased abundance of Nitric Oxide], in RAW 264.7 Cells (PMID 37390879)
- beta-amyrin inhibits the reaction [[[the compound co-treated with IFNG protein] affects nitric oxide metabolic process] which results in increased abundance of Nitric Oxide], in Brain, Microglia, Cells, Cultured (PMID 29501766)
- chaetoglobosins inhibits the reaction [[the compound affects nitric oxide metabolic process] which results in increased abundance of Nitric Oxide], in RAW 264.7 Cells (PMID 33285210)
- Dexamethasone inhibits the reaction [[the compound affects nitric oxide metabolic process] which results in increased abundance of Nitric Oxide], in Ascitic Fluid (PMID 37177863)
- Dexamethasone inhibits the reaction [[the compound affects nitric oxide metabolic process] which results in increased abundance of Nitric Oxide], in Lung (PMID 38901789)
- Dexamethasone promotes the reaction [[[the compound co-treated with IL10 protein] affects nitric oxide metabolic process] which results in decreased abundance of Nitric Oxide], in Ascitic Fluid (PMID 37177863)
- Dexmedetomidine inhibits the reaction [[the compound affects nitric oxide metabolic process] which results in increased abundance of Nitric Oxide], in Lung (PMID 38901789)
- diallyl disulfide inhibits the reaction [[[the compound co-treated with Uric Acid] affects nitric oxide metabolic process] which results in increased abundance of Nitric Oxide], in RAW 264.7 Cells (PMID 36796188)
- diallyl disulfide inhibits the reaction [[[the compound co-treated with Uric Acid] affects nitric oxide metabolic process] which results in increased abundance of Nitric Oxide], in Bone Marrow Cells, Macrophages, Cells, Cultured (PMID 36796188)
- diallyl trisulfide inhibits the reaction [[[the compound co-treated with Uric Acid] affects nitric oxide metabolic process] which results in increased abundance of Nitric Oxide], in RAW 264.7 Cells (PMID 36796188)
- diallyl trisulfide inhibits the reaction [[[the compound co-treated with Uric Acid] affects nitric oxide metabolic process] which results in increased abundance of Nitric Oxide], in Bone Marrow Cells, Macrophages, Cells, Cultured (PMID 36796188)
- Glycyrrhiza glabra extract inhibits the reaction [[the compound results in increased nitric oxide metabolic process] which results in increased abundance of Nitric Oxide], in Microglia, Cell Line, Transformed (PMID 37115471)
- HSPA12B protein affects the reaction [Dexmedetomidine inhibits the reaction [[the compound affects nitric oxide metabolic process] which results in increased abundance of Nitric Oxide]], in Lung (PMID 38901789)
- HSPA12B protein inhibits the reaction [[the compound affects nitric oxide metabolic process] which results in increased abundance of Nitric Oxide], in Lung (PMID 38901789)
- lactucin inhibits the reaction [[the compound affects nitric oxide metabolic process] which results in increased abundance of Nitric Oxide], in Microglia, Cell Line (PMID 39032793)
- the compound affects nitric oxide metabolic process, in RAW 264.7 Cells (PMID 33285210, 37390879, 38447874)
- the compound affects nitric oxide metabolic process, in Ascitic Fluid (PMID 37177863)
- the compound affects nitric oxide metabolic process, in Microglia, Cell Line (PMID 39032793)
- the compound affects nitric oxide metabolic process, in Lung (PMID 38901789)
- [the compound affects nitric oxide metabolic process] which results in increased abundance of Nitric Oxide, in RAW 264.7 Cells (PMID 33285210, 37390879, 38447874)
- [the compound affects nitric oxide metabolic process] which results in increased abundance of Nitric Oxide, in Ascitic Fluid (PMID 37177863)
- [the compound affects nitric oxide metabolic process] which results in increased abundance of Nitric Oxide, in Microglia, Cell Line (PMID 39032793)
- [the compound affects nitric oxide metabolic process] which results in increased abundance of Nitric Oxide, in Lung (PMID 38901789)
- [the compound co-treated with Galactosamine] affects nitric oxide metabolic process, in Liver (PMID 32453893)
- [[the compound co-treated with Galactosamine] affects nitric oxide metabolic process] which results in increased abundance of Nitrites, in Liver (PMID 32453893)
- [the compound co-treated with IFNG protein] affects nitric oxide metabolic process, in Brain, Microglia, Cells, Cultured (PMID 29501766)
- [[the compound co-treated with IFNG protein] affects nitric oxide metabolic process] which results in increased abundance of Nitric Oxide, in Brain, Microglia, Cells, Cultured (PMID 29501766)
- [the compound co-treated with IL10 protein] affects nitric oxide metabolic process, in Ascitic Fluid (PMID 37177863)
- [[the compound co-treated with IL10 protein] affects nitric oxide metabolic process] which results in decreased abundance of Nitric Oxide, in Ascitic Fluid (PMID 37177863)
- [the compound co-treated with Uric Acid] affects nitric oxide metabolic process, in RAW 264.7 Cells (PMID 36796188)
- [the compound co-treated with Uric Acid] affects nitric oxide metabolic process, in Bone Marrow Cells, Macrophages, Cells, Cultured (PMID 36796188)
- [[the compound co-treated with Uric Acid] affects nitric oxide metabolic process] which results in increased abundance of Nitric Oxide, in RAW 264.7 Cells (PMID 36796188)
- [[the compound co-treated with Uric Acid] affects nitric oxide metabolic process] which results in increased abundance of Nitric Oxide, in Bone Marrow Cells, Macrophages, Cells, Cultured (PMID 36796188)
- the compound results in increased nitric oxide metabolic process, in Microglia, Cell Line, Transformed (PMID 37115471)
- [the compound results in increased nitric oxide metabolic process] which results in increased abundance of Nitric Oxide, in Microglia, Cell Line, Transformed (PMID 37115471)
- Luteolin inhibits the reaction [[the compound affects nitric oxide metabolic process] which results in increased abundance of Nitric Oxide], in RAW 264.7 Cells (PMID 37390879)
- Quercetin analog inhibits the reaction [[the compound affects nitric oxide metabolic process] which results in increased abundance of Nitric Oxide], in RAW 264.7 Cells (PMID 38447874)
- Quercetin inhibits the reaction [[the compound affects nitric oxide metabolic process] which results in increased abundance of Nitric Oxide], in RAW 264.7 Cells (PMID 37390879, 38447874)
- TLR4 protein affects the reaction [[the compound affects nitric oxide metabolic process] which results in increased abundance of Nitric Oxide], in Ascitic Fluid (PMID 37177863)
- TLR4 protein affects the reaction [[the compound co-treated with IL10 protein] affects nitric oxide metabolic process], in Ascitic Fluid (PMID 37177863)
- TLR4 protein affects the reaction [TNFRSF1A protein affects the reaction [[the compound affects nitric oxide metabolic process] which results in increased abundance of Nitric Oxide]], in Ascitic Fluid (PMID 37177863)
- TLR4 protein affects the reaction [TNFRSF1A protein affects the reaction [[the compound co-treated with IL10 protein] affects nitric oxide metabolic process]], in Ascitic Fluid (PMID 37177863)
- [TLR4 protein co-treated with TNFRSF1A protein] affects the reaction [[the compound affects nitric oxide metabolic process] which results in increased abundance of Nitric Oxide], in Ascitic Fluid (PMID 37177863)
- TNFRSF1A protein affects the reaction [[the compound affects nitric oxide metabolic process] which results in increased abundance of Nitric Oxide], in Ascitic Fluid (PMID 37177863)
- TNFRSF1A protein affects the reaction [[the compound co-treated with IL10 protein] affects nitric oxide metabolic process], in Ascitic Fluid (PMID 37177863)
- TNFRSF1A protein affects the reaction [TLR4 protein affects the reaction [[the compound affects nitric oxide metabolic process] which results in increased abundance of Nitric Oxide]], in Ascitic Fluid (PMID 37177863)
- TNFRSF1A protein affects the reaction [TLR4 protein affects the reaction [[the compound co-treated with IL10 protein] affects nitric oxide metabolic process]], in Ascitic Fluid (PMID 37177863)
- alpha-viniferin inhibits the reaction [the compound affects nitric oxide production involved in inflammatory response], in Microglia, Cell Line (PMID 24859013)
- [alpha-viniferin results in increased expression of HMOX1 protein] inhibits the reaction [the compound affects nitric oxide production involved in inflammatory response], in Microglia, Cell Line (PMID 24859013)
- balanophonin inhibits the reaction [[the compound results in increased nitric oxide production involved in inflammatory response] which results in increased secretion of Nitric Oxide], in RAW 264.7 Cells (PMID 21191767)
- beta-hydroxyisovalerylshikonin inhibits the reaction [the compound results in increased nitric oxide production involved in inflammatory response], in Microglia, Cell Line (PMID 24365262)
- cobaltiprotoporphyrin inhibits the reaction [the compound affects nitric oxide production involved in inflammatory response], in Microglia, Cell Line (PMID 24859013)
- cordycepin inhibits the reaction [[the compound results in increased nitric oxide production involved in inflammatory response] which results in increased abundance of Nitric Oxide], in RAW 264.7 Cells (PMID 16899239)
- isolariciresinol inhibits the reaction [[the compound results in increased nitric oxide production involved in inflammatory response] which results in increased secretion of Nitric Oxide], in RAW 264.7 Cells (PMID 21191767)
- lactacystin inhibits the reaction [the compound results in increased nitric oxide production involved in inflammatory response], in RAW 264.7 Cells (PMID 18809656)
- lactacystin inhibits the reaction [the compound results in increased nitric oxide production involved in inflammatory response], in Macrophages, Peritoneal, Cells, Cultured (PMID 18809656)
- the compound affects nitric oxide production involved in inflammatory response, in Microglia, Cell Line (PMID 24859013)
- the compound results in increased nitric oxide production involved in inflammatory response, in Microglia, Cell Line (PMID 24365262)
- the compound results in increased nitric oxide production involved in inflammatory response, in RAW 264.7 Cells (PMID 18809656)
- the compound results in increased nitric oxide production involved in inflammatory response, in Macrophages, Peritoneal, Cells, Cultured (PMID 18809656)
- [the compound results in increased nitric oxide production involved in inflammatory response] which results in increased abundance of Nitric Oxide, in RAW 264.7 Cells (PMID 16899239, 23535395, 32187984)
- [the compound results in increased nitric oxide production involved in inflammatory response] which results in increased secretion of Nitric Oxide, in RAW 264.7 Cells (PMID 21191767)
- Lovastatin inhibits the reaction [the compound results in increased nitric oxide production involved in inflammatory response], in RAW 264.7 Cells (PMID 18809656)
- Lovastatin inhibits the reaction [the compound results in increased nitric oxide production involved in inflammatory response], in Macrophages, Peritoneal, Cells, Cultured (PMID 18809656)
- luteolin-7-O-glucuronide inhibits the reaction [[the compound results in increased nitric oxide production involved in inflammatory response] which results in increased abundance of Nitric Oxide], in RAW 264.7 Cells (PMID 32187984)
- morroniside inhibits the reaction [[the compound results in increased nitric oxide production involved in inflammatory response] which results in increased abundance of Nitric Oxide], in RAW 264.7 Cells (PMID 34029560)
- NFE2L2 protein affects the reaction [alpha-viniferin inhibits the reaction [the compound affects nitric oxide production involved in inflammatory response]], in Microglia, Cell Line (PMID 24859013)
- pinoresinol inhibits the reaction [[the compound results in increased nitric oxide production involved in inflammatory response] which results in increased secretion of Nitric Oxide], in RAW 264.7 Cells (PMID 21191767)
- Quercetin inhibits the reaction [the compound results in increased nitric oxide production involved in inflammatory response], in RAW 264.7 Cells (PMID 18809656)
- Quercetin inhibits the reaction [the compound results in increased nitric oxide production involved in inflammatory response], in Macrophages, Peritoneal, Cells, Cultured (PMID 18809656)
- scutellarein tetramethyl ether inhibits the reaction [[the compound results in increased nitric oxide production involved in inflammatory response] which results in increased abundance of Nitric Oxide], in RAW 264.7 Cells (PMID 23535395)
- syringaresinol inhibits the reaction [[the compound results in increased nitric oxide production involved in inflammatory response] which results in increased secretion of Nitric Oxide], in RAW 264.7 Cells (PMID 21191767)
- zinc protoporphyrin inhibits the reaction [morroniside inhibits the reaction [[the compound results in increased nitric oxide production involved in inflammatory response] which results in increased abundance of Nitric Oxide]], in RAW 264.7 Cells (PMID 34029560)
- 10-methyl-3-(6-methylpyridin-3-yl)-9,10,11,12-tetrahydro-8H-(1,4)diazepino(5',6'-4,5)thieno(3,2-f)quinolin-8-one inhibits the reaction [[the compound affects nitric oxide transport] which results in increased export of Nitric Oxide], in RAW 264.7 Cells (PMID 28629242)
- Acetylcysteine inhibits the reaction [azoxystrobin inhibits the reaction [[the compound affects nitric oxide transport] which results in increased secretion of Nitric Oxide]], in Peritoneum, Macrophages (PMID 33226166)
- Acetylcysteine inhibits the reaction [iprodione inhibits the reaction [[the compound affects nitric oxide transport] which results in increased secretion of Nitric Oxide]], in Peritoneum, Macrophages (PMID 33226166)
- azoxystrobin inhibits the reaction [[the compound affects nitric oxide transport] which results in increased secretion of Nitric Oxide], in Peritoneum, Macrophages (PMID 33226166)
- doramapimod inhibits the reaction [[the compound affects nitric oxide transport] which results in increased export of Nitric Oxide], in RAW 264.7 Cells (PMID 28629242)
- iprodione inhibits the reaction [[the compound affects nitric oxide transport] which results in increased secretion of Nitric Oxide], in Peritoneum, Macrophages (PMID 33226166)

Compound: Lipopolysaccharides (MeSH D008070)
